Reaction: 2-exo-hydroxy-1,8-cineole + Oxidized flavodoxin + H2O = Reduced flavodoxin + 1,8-cineole + O2
Not balanced or not checked.

The same reaction in each source database:
- KEGG: 1,8-Cineole + Reduced flavodoxin + Oxygen <=> 6-endo-Hydroxycineole + Oxidized flavodoxin + H2O

Names: 1,8-cineole,[reduced flavodoxin]:oxygen oxidoreductase (2-endo-hydroxylating); 1,8-cineole 2-endo-monooxygenase
EC numbers: 1.14.14.133 (1,8-cineole 2-endo-monooxygenase)
Source identifiers: KEGG R08784
MetaNetX MNXR150416
